MNXR119802: palmitoyl-[glycerolipid] 7-desaturase

Reaction: a [glycerolipid]-(7Z)-hexadecenoate + 2 an oxidized ferredoxin [iron-sulfur] cluster + 2 H2O = 2 a reduced ferredoxin [iron-sulfur] cluster + palmitoyl group + O2
Not balanced or not checked.
EC numbers: 1.14.19.42 (palmitoyl-[glycerolipid] 7-desaturase)

The same reaction in each source database:
- MetaCyc RXN-16048: a [glycerolipid]-palmitate + dioxygen + 2 a reduced ferredoxin [iron-sulfur] cluster + 2 H+ => a [glycerolipid]-(7Z)-hexadecenoate + 2 H2O + 2 an oxidized ferredoxin [iron-sulfur] cluster
